Coconut Oil
Homo sapiens, Comparative Toxicogenomics Database, MeSH D000074263

Coconut Oil analog results in decreased expression of mRNA:
- CYP7A1 (PMID 30878531)

Coconut Oil analog results in increased expression of mRNA:
- HMGCR (PMID 30878531)

Interactions in context:
- Coconut Oil inhibits the reaction [Aluminum Hydroxide promotes the reaction [[BDNF protein co-treated with Tretinoin] results in increased expression of APP protein]] (PMID 37989595)
- Coconut Oil inhibits the reaction [Aluminum Hydroxide results in increased expression of APP protein] (PMID 37989595)
- Coconut Oil inhibits the reaction [[BDNF protein co-treated with Tretinoin] results in increased expression of APP protein] (PMID 37989595)
- Coconut Oil inhibits the reaction [Aluminum Hydroxide promotes the reaction [[BDNF protein co-treated with Tretinoin] results in decreased expression of SLC6A3 protein]] (PMID 37989595)
- Coconut Oil inhibits the reaction [[BDNF protein co-treated with Tretinoin co-treated with Aluminum Hydroxide] results in increased expression of MAPT protein] (PMID 37989595)
- Coconut Oil inhibits the reaction [[BDNF protein co-treated with Tretinoin co-treated with Aluminum Hydroxide] results in increased expression of SNCA protein] (PMID 37989595)
- Coconut Oil inhibits the reaction [[BDNF protein co-treated with Tretinoin] results in decreased expression of SLC6A3 protein] (PMID 37989595)
- Coconut Oil inhibits the reaction [[BDNF protein co-treated with Tretinoin] results in increased expression of MAPT protein] (PMID 37989595)
- [Coconut Oil co-treated with alpha-Chlorohydrin analog] results in increased expression of HMGCR mRNA (PMID 30878531)
- [Coconut Oil co-treated with glycidyl stearate] results in increased expression of HMGCR mRNA (PMID 30878531)
- Coconut Oil inhibits the reaction [Aluminum Hydroxide results in increased expression of MAPT protein] (PMID 37989595)
- Coconut Oil inhibits the reaction [Aluminum Hydroxide results in decreased expression of SLC6A3 protein] (PMID 37989595)

Effects on cell and tissue processes:
- Coconut Oil inhibits the reaction [Aluminum Hydroxide promotes the reaction [[BDNF protein co-treated with Tretinoin] results in decreased acetylcholine secretion]], in Bone Marrow, Cell Line, Tumor (PMID 37989595)
- Coconut Oil inhibits the reaction [[BDNF protein co-treated with Tretinoin co-treated with Aluminum] results in increased acetylcholinesterase activity], in Bone Marrow, Cell Line, Tumor (PMID 37989595)
- Coconut Oil inhibits the reaction [Aluminum Hydroxide promotes the reaction [[BDNF protein co-treated with Tretinoin] results in decreased antioxidant activity]], in Bone Marrow, Cell Line, Tumor (PMID 37989595)
- Coconut Oil inhibits the reaction [Aluminum Hydroxide results in decreased antioxidant activity], in Bone Marrow, Cell Line, Tumor (PMID 37989595)
- Coconut Oil inhibits the reaction [[BDNF protein co-treated with Tretinoin] results in decreased antioxidant activity], in Bone Marrow, Cell Line, Tumor (PMID 37989595)
- Coconut Oil analog results in increased cholesterol biosynthetic process, in Hep G2 Cells (PMID 30878531)
- Coconut Oil results in increased negative regulation of reactive oxygen species biosynthetic process, in Bone Marrow, Cell Line, Tumor (PMID 37989595)
- Coconut Oil inhibits the reaction [Aluminum Hydroxide results in increased positive regulation of amyloid-beta formation], in Bone Marrow, Cell Line, Tumor (PMID 37989595)
- Coconut Oil inhibits the reaction [[BDNF protein co-treated with Tretinoin] results in increased positive regulation of amyloid-beta formation], in Bone Marrow, Cell Line, Tumor (PMID 37989595)
- Coconut Oil inhibits the reaction [[BDNF protein co-treated with Tretinoin co-treated with Aluminum Hydroxide] results in increased positive regulation of dopamine secretion], in Bone Marrow, Cell Line, Tumor (PMID 37989595)
- Coconut Oil inhibits the reaction [[BDNF protein co-treated with Tretinoin] results in increased positive regulation of dopamine secretion], in Bone Marrow, Cell Line, Tumor (PMID 37989595)
- Coconut Oil inhibits the reaction [[BDNF protein co-treated with Tretinoin co-treated with Aluminum Hydroxide] results in increased positive regulation of lipid catabolic process], in Bone Marrow, Cell Line, Tumor (PMID 37989595)
- Coconut Oil inhibits the reaction [[BDNF protein co-treated with Tretinoin co-treated with Aluminum Hydroxide] results in increased positive regulation of protein oxidation], in Bone Marrow, Cell Line, Tumor (PMID 37989595)
- Coconut Oil inhibits the reaction [Aluminum Hydroxide promotes the reaction [[BDNF protein co-treated with Tretinoin] results in increased positive regulation of reactive oxygen species biosynthetic process]], in Bone Marrow, Cell Line, Tumor (PMID 37989595)
- Coconut Oil inhibits the reaction [Aluminum Hydroxide results in increased positive regulation of reactive oxygen species biosynthetic process], in Bone Marrow, Cell Line, Tumor (PMID 37989595)
- Coconut Oil inhibits the reaction [[BDNF protein co-treated with Tretinoin] results in increased positive regulation of reactive oxygen species biosynthetic process], in Bone Marrow, Cell Line, Tumor (PMID 37989595)
